Vitamin D and Hypoxia: Points of Interplay in Cancer
Vitamin D and Hypoxia: Points of Interplay in Cancer. Ioanna-Maria Gkotinakou, et al. Cancers (Basel). 2022 Apr;14(7):1791. PMC8997790, F3

HIF-1/2α subunits regulation by calcitriol at the level of their protein synthesis. HIF-1/2α mRNA translation is mainly regulated by the PI3K/AKT pathway, which frequently cross-talks with ERKs. Calcitriol in complex with VDR enhances DDIT4 expression and impairs mTORC1-mediated translation of HIF-1/2α. Furthermore, calcitriol treatment results in decreased phosphorylation of PI3K/AKT-pathway components and limits HIF-1/2α translation rates.

Possible Homo sapiens genes, matched automatically to the figure's text: PLK3, VDR, PTEN, DDIT4, PDK1, TSC2, TSC1, RHEB, EIF4E, HIF1A, EPAS1
Possible Mus musculus genes, matched automatically to the figure's text: Plk3, Vdr, Pten, Ddit4, Pdk1, Tsc2, Tsc1, Rheb, Eif4e, Hif1a, Epas1, ras
